Automatic matches of the figure's words to Homo sapiens gene names (unchecked): NT5C2

Caption: Analysis of metabolic pathways.Notes: Gray represents undetected metabolites. Black represents the metabolites that have significant difference. Red is amino acid metabolic pathway. Green is carbohydrate and lipid metabolic pathway. Purple is the metabolic pathway of genetic material. Blue is vitamin metabolic pathway.Abbreviations: TCA cycle, tricarboxylic acid cycle; GMP, guanosine monophosphate.
Paper: 1H-NMR-based metabolic profiling of healthy individuals and high-resolution CT-classified phenotypes of COPD with treatment of tiotropium bromide. Li-Chuan Tan, et al. Int J Chron Obstruct Pulmon Dis. 2018;13:2985-2997. PMC6166752, Figure 4
Pathway figure: Metabolic pathways
